Organism: Brucella melitensis biotype 2 (strain ATCC 23457)

Sub-pathway: menaquinol from 1,4-dihydroxy-2-naphthoate
Step 2 of 2: Ubiquinone/menaquinone biosynthesis C-methyltransferase UbiE, gene ubiE (BMEA_B1053), UniProt C0RMK3, EC 2.1.1.163, 2.1.1.201
  a 2-demethylmenaquinol + S-adenosyl-L-methionine = a menaquinol + S-adenosyl-L-homocysteine + H(+) [RHEA:42640]
  a 2-methoxy-6-(all-trans-polyprenyl)benzene-1,4-diol + S-adenosyl-L-methionine = a 5-methoxy-2-methyl-3-(all-trans-polyprenyl)benzene-1,4-diol + S-adenosyl-L-homocysteine + H(+) [RHEA:28286]
  Evidence for the pathway: by sequence model

Pathway: menaquinone biosynthesis (quinol/quinone metabolism) in Brucella melitensis biotype 2 (strain ATCC 23457).
